Text mining of the figure suggests these Homo sapiens genes: IRS1, PKD1, FAS

Caption: The action of insulin in the liver. 1) Insulin binds to its receptor, which stimulates its autophosphorylation; once activated, it promotes IRS-1 and IRS-2 phosphorylation that activate PI3K. 2) The PI3K signaling pathway causes GLUT exocytosis and translocation, allowing glucose internalization. 3) On the other hand, the interaction of PI3K with PDK1 activates AKT, which promotes cell proliferation and survival. 4) AKT-dependent phosphorylation excludes FOXO1 from the nucleus suppressing the expression of PEPCK and G6Pase, decreasing gluconeogenesis. 5) On the other hand, hyperinsulinemia and hyperglycemia increase the concentration of SREBP-1c and ChREBP, which stimulate the expression of hepatic lipogenic genes such as LPK, FAS, and ACC, leading to an increase in de novo lipogenesis
Paper: The pathophysiological link between type 1 diabetes and MASLD: insights into insulin resistance and liver dysfunction. José L. Herrera-Ojeda, et al. J Endocrinol Invest. 2025 Jun 27;48(10). PMC12518388, F1
Pathway figure: Action of insulin in the liver
